Increased, Insufficient repair or mis-repair of pro-mutagenic DNA adducts leads to Increased, Induced Mutations in Critical Genes
Key event relationship 547, AOP-Wiki
Upstream event: Increased, Insufficient repair or mis-repair of pro-mutagenic DNA adducts
Downstream event: Increased, Induced Mutations in Critical Genes

Part of:
- AFB1: Mutagenic Mode-of-Action leading to Hepatocellular Carcinoma (HCC) (AOP 46)

Description:
There is no direct information concerning insufficient or mis-repair of AFB1 promutagenic adducts leading directly to mutations in critical genes. It is well known, however, that in general when the repair of DNA adducts is either done incorrectly or is insufficient to remove the DNA adduct and correct the DNA sequence prior to DNA replication, a mutation at the site of the DNA adduct will result in the daughter cells upon DNA replication.

Biological plausibility:
When DNA adducts are not repaired, mutations result if cell replication (and DNA synthesis) takes place.

Empirical evidence:
Evidence supporting the insufficient repair or mis-repair of pro-mutagenic DNA adducts is strong, but mainly indirect although there is some direct evidence from Archaea. The mechanism of DNA repair in Archaea is evolutionarily conserved and similar to that in eukaryotes. Banerjee et al. (2011) showed the P2 DNA polymerase in S. solfataricus bypasses the AFB1-N7-G adducts in an error-free manner but conducts error-prone replication past the AFB1-FAPy adduct and misinserts dATP, consistent with G:C to T:A transversion. (Banerjee et al., 2011).
Guo et al. (2005) used a transgenic yeast model expressing human CYP1A2 with defects in a range of DNA repair and cell cycle checkpoint pathways. This study demonstrated that nucleotide excision repair (NER), homologous recombination repair, post-replication repair, and several cell cycle checkpoint proteins all function in the repair of AFB1 adducts in yeast. Error-prone post-replication repair and apurinic endonucleases are secondary repair pathways that are used by cells when the major pathways are not functional or are overwhelmed. These secondary pathways tend to produce mutations.
The majority of both AFB1-N7-G and AFB1-N7-FAPy adducts are repaired by NER. (Alekseyev et al., 2004; Kew, 2013; Mulder et al., 2014). The evidence supporting the role of NER in humans is fairly strong. In populations in the Gambia and in China with high AFB1 exposure studies show that polymorphisms in the DNA repair gene x-ray repair cross complementary group (XRCC) are a risk factor for hepatocellular carcinoma (HCC). (Kirk et al., 2005; Long et al., 2006, 2008). In addition, these polymorphisms are associated with both increased levels of AFB1-DNA adducts and mutations at codon 249 of p53. (Long et al., 2008a; 2009). The correlation between AFB1 exposure, codon 249 mutations, and HCC has been established in humans. (Besaratinia et al., 2009) The secondary repair mechanisms play an important role in genesis of mutations from AFB1 adducts; this is particularly true for individuals with NER deficiencies such as those associated with XRCC polymorphisms. One possibility is that mutations occur through mis-repair by NER; alternatively, if NER is insufficient, the mutations may result through another pathway such as post-replication repair.
In the nematode, Caenorhabditis elegans, AFB1 is metabolized by CYP1, CYP2 and CYP3 family enzymes, and exposure to AFB1 results in significant DNA damage. (Leung et al., 2010). In C. elegans, whole genome sequencing was used to determine the mutational signature of AFB1 in worms deficient in DNA repair. A dose-response relationship was observed between AFB1 dose and G:C to T:A transversions and G:C to A:T transitions. (Meier et al., 2014). NER-deficient mutants showed an increase in these mutations compared to wild-type. In addition, the G:C to T:A transversions and G:C to A:T transitions were observed with a strand bias, indicative of transcription-coupled NER mechanisms similar to those observed in AFB1-associated p53 mutations in humans (Besaratinia et al., 2009; Carvalho et al., 2013; Gursoy-Yuzugullu et al., 2011; Symanska et al., 2009; Villar et al., 2011) This work with C. elegans is the first to link AFB1 adducts with mutations in a eukaryotic organism.
Other biological systems and datasets provide additional evidence from primarily mammalian species. The support provided by this evidence is based on the biological knowledge that a change in primary DNA sequence—in other words, a mutation—requires a mode of action that includes DNA damage. Mutations occur when DNA lesions are not repaired prior to cell replication (Preston and Williams, 2005; Pottenger et al., 2014). AFB1 forms two types of pro-mutagenic adducts: N7-AFB1-G and AFB1-FAPy DNA adducts, and resulting mutations are predominantly G:C to T:A transversions, which is the expected result of such adducts not being repaired or undergoing mis-repair (Bedard and Massey, 2006; Lin et al., 2014a,b).
These AFB1-induced DNA adducts undergo repair by SOS repair, NER, homologous recombination (HR), and post-replication repair (Bedard and Massey, 2006). NER appears to be most important for repair of AFB1-induced adducts in mammalian systems (Bedard and Massey, 2006). However, experiments in transgenic yeast expressing human CYP1A2 revealed different efficacy of the various DNA repair systems for AFB1-induced DNA adducts (Guo et al., 2005). Mutations were more likely to be induced in strains deficient in certain repair systems; mutations were also induced in strains with active secondary repair pathways, such as the pathways for error-prone post-replication repair or those relying on apurinic endonucleases.
The codon 249 of the p53 gene has been identified as a particular target of AFB1-induced adduction and subsequent mutation. Using DNA polymerase fingerprint analysis, Puisieux et al. (1991) showed specificity of the AFB1 epoxide binding for this codon.This specificity was not found with benzo[a]pyrene (B[a]P), although B[a]P also forms bulky, intercalating epoxides, (similar to AFB1 exo-epoxide), which result in bulky, intercalating N7-B[a]P-G adducts.

Quantitative understanding:
In mammals, AFB1-N7-G and AFB1-N7-FAPy adducts are repaired by nucleotide excision repair (NER). AFB1-N7-G adducts are more readily repaired, or removed by spontaneous depurination, likely because these distort the structure of DNA to a greater extent than do AFB1-FAPy adducts. (Bedard and Massey, 2006). Species and tissue differences in repair capacities occur. Nuclear extracts from the livers of mice administered AFB1 in vivo seemed to repair AFB1 N7-G adducts at a greater rate than AFB1-N7-FAPy adducts, whereas repair of both types of adducts was similar in rat liver extracts. (Bedard et al., 2005). Given the heterogeneity in the human population with regard to DNA repair, the ability to repair AFB1 adducts could vary greatly.
There are no available data in either rodents or humans, which directly quantify the relationship between the number of AFB1 adducts and the frequency of mutation, either in surrogate genes or in the critical cancer gene. However, there are examples from other direct and indirect-acting alkylating agents (Doak et al., 2007; Gocke and Muller, 2009; Pottenger et al., 2009; Bryce et al., 2010; Dobo et al., 2011) that demonstrate non-linear dose-responses. Additional data on AFB1 could clarify the relationship between AFB1 pro-mutagenic adduct formation and induced mutations. This is a complex issue that requires further carefully designed experimental work.
There have been several studies that provide some quantitative information. Bailey et al. (1996) inserted an oligonucleotide containing a single AFB1-N7-G adduct into the genome of phage M13. In E. coli, the SOS response consists of the activation of over 20 unlinked genes involved in DNA damage tolerance and repair. (Smith and Walker, 1998). Replication of the oligonucleotide-bearing M13 phage in E. coli undergoing an induced SOS response yielded a mutation frequency of 4% for the AFB1-N7-G adduct (Bailey et al., 1996). The conditions in this study were extremely stringent, including single stranded DNA target (M13), and thus there was no ability to use the other DNA strand as an alternate template for bypass repair. These very stringent experimental conditions likely represent a significantly worst-case scenario for mutation induction, conditions with extremely limited repair opportunities and unlike normal conditions in eukaryotes.
While mutations at codon 249 of the p53 gene have been observed in association with HCC in humans, it is not known whether this mutation occurs as a direct result of adduct formation at this site early in the process or by some other mechanism. Human HepG2 hepatocytes were exposed to AFB1 and microsomes for metabolism. A dose-dependent increase in G:C to T:A transversions was observed at 10 additional locations as measured by ligation-mediated PCR, and at 4 additional locations using terminal-transferred dependent PCR. (Denissenko et al., 1998) These authors suggest that codon 249 may present an unusually mutagenic adduct conformation based on the local DNA sequence, and that a higher mutation rate may occur there rather than at other locations because of increased DNA polymerase bypass.
Leung et al. (2010) provide dose-response data for AFB1 resulting in DNA lesions in C. elegans, and Meier et al. (2014) provide dose-response data for AFB1-induced DNA base changes in C. elegans. However, the extent to which these quantitative relationships are applicable to humans or rodents is not yet clear.

References:
1. Bedard LL, and Massey TE. Aflatoxin B1-induced DNA damage and its repair. Cancer Lett. 2006, Sep 28;241(2):174-83.
2. Bedard LL, Alessi M, Davey S, and Massey TE. Susceptibility to aflatoxin B1-induced carcinogenesis correlates with tissue-specific differences in DNA repair activity in mouse and in rat. Cancer Res. 2005, Feb 15;65(4):1265-70.
3. Smith BT, and Walker GC. Mutagenesis and more: umuDC and the Escherichia coli SOS response. Genetics. 1998, Apr;148(4):1599-610.
4. Bailey EA, Iyer RS, Stone MP, Harris TM, and Essigmann JM. Mutational properties of the primary aflatoxin B1-DNA adduct. Proc Natl Acad Sci U S A. 1996, Feb 20;93(4):1535-9.
5. Denissenko MF, Koudriakova TB, Smith L, O'Connor TR, Riggs AD, and Pfeifer GP. The p53 codon 249 mutational hotspot in hepatocellular carcinoma is not related to selective formation or persistence of aflatoxin B1 adducts. Oncogene. 1998, Dec 10;17(23):3007-14.
6. Banerjee S, Brown KL, Egli M, and Stone MP. Bypass of aflatoxin B1 adducts by the Sulfolobus solfataricus DNA polymerase IV. J Am Chem Soc. 2011, Aug 17;133(32):12556-68.
7. Guo Y, Breeden LL, Zarbl H, Preston BD, and Eaton DL. Expression of a human cytochrome p450 in yeast permits analysis of pathways for response to and repair of aflatoxin-induced DNA damage. Mol Cell Biol. 2005, Jul;25(14):5823-33.
8. Alekseyev YO, Hamm ML, and Essigmann JM. Aflatoxin B1 formamidopyrimidine adducts are preferentially repaired by the nucleotide excision repair pathway in vivo. Carcinogenesis. 2004, Jun;25(6):1045-51.
9. Kew MC. Aflatoxins as a cause of hepatocellular carcinoma. J Gastrointestin Liver Dis. 2013, Sep;22(3):305-10.
10. Mulder JE, Bondy GS, Mehta R, and Massey TE. Up-regulation of nucleotide excision repair in mouse lung and liver following chronic exposure to aflatoxin B₁ and its dependence on p53 genotype. Toxicol Appl Pharmacol. 2014, Mar 1;275(2):96-103.
11. Kirk GD, Turner PC, Gong Y, Lesi OA, Mendy M, Goedert JJ, et al. Hepatocellular carcinoma and polymorphisms in carcinogen-metabolizing and DNA repair enzymes in a population with aflatoxin exposure and hepatitis B virus endemicity. Cancer Epidemiol Biomarkers Prev. 2005, Feb;14(2):373-9.
12. Long XD, Ma Y, Wei YP, and Deng ZL. The polymorphisms of GSTM1, GSTT1, HYL1*2, and XRCC1, and aflatoxin B1-related hepatocellular carcinoma in Guangxi population, China. Hepatol Res. 2006, Sep;36(1):48-55.
13. Long XD, Ma Y, Qu de Y, Liu YG, Huang ZQ, Huang YZ, et al. The polymorphism of XRCC3 codon 241 and AFB1-related hepatocellular carcinoma in Guangxi population, China. Ann Epidemiol. 2008, Jul;18(7):572-8.
14. Long XD, Ma Y, Huang HD, Yao JG, Qu de Y, and Lu YL. Polymorphism of XRCC1 and the frequency of mutation in codon 249 of the p53 gene in hepatocellular carcinoma among Guangxi population, China. Mol Carcinog. 2008, Apr;47(4):295-300.
15. Long X-D, Ma Y, and Deng Z-L. GSTM1 and XRCC3 polymorphisms: Effects on levels of aflatoxin B1-DNA adducts. Chinese Journal of Cancer Research. 2009, Sep;21(3):177-184.
16. Besaratinia A, Kim SI, Hainaut P, and Pfeifer GP. In vitro recapitulating of TP53 mutagenesis in hepatocellular carcinoma associated with dietary aflatoxin B1 exposure. Gastroenterology. 2009, Sep;137(3):1127-37, 1137.e1-5.
17. Lin YC, Li L, Makarova AV, Burgers PM, Stone MP, and Lloyd RS. Error-prone Replication Bypass of the Primary Aflatoxin B1 DNA Adduct, AFB1-N7-Gua. J Biol Chem. 2014, May 16;
18. Lin YC, Li L, Makarova AV, Burgers PM, Stone MP, and Lloyd RS. Molecular basis of aflatoxin-induced mutagenesis--role of the aflatoxin B1-formamidopyrimidine adduct. Carcinogenesis. 2014, Feb 7;
19. Leung MC, Goldstone JV, Boyd WA, Freedman JH, and Meyer JN. Caenorhabditis elegans generates biologically relevant levels of genotoxic metabolites from aflatoxin B1 but not benzo[a]pyrene in vivo. Toxicol Sci. 2010, Dec;118(2):444-53.
20. Meier B, Cooke SL, Weiss J, Bailly AP, Alexandrov LB, Marshall J, et al. C. elegans whole genome sequencing reveals mutational signatures related to carcinogens and DNA repair deficiency. Genome Res. 2014, Jul 16;
21. de Carvalho FM, de Almeida Pereira T, Gonçalves PL, Jarske RD, Pereira FE, and Louro ID. Hepatocellular carcinoma and liver cirrhosis TP53 mutation analysis reflects a moderate dietary exposure to aflatoxins in Espírito Santo State, Brazil. Mol Biol Rep. 2013, Aug;40(8):4883-7.
22. Gursoy-Yuzugullu O, Yuzugullu H, Yilmaz M, and Ozturk M. Aflatoxin genotoxicity is associated with a defective DNA damage response bypassing p53 activation. Liver Int. 2011, Apr;31(4):561-71.
23. Szymañska K, Chen JG, Cui Y, Gong YY, Turner PC, Villar S, et al. TP53 R249S mutations, exposure to aflatoxin, and occurrence of hepatocellular carcinoma in a cohort of chronic hepatitis B virus carriers from Qidong, China. Cancer Epidemiol Biomarkers Prev. 2009, May;18(5):1638-43.
24. Villar S, Le Roux-Goglin E, Gouas DA, Plymoth A, Ferro G, Boniol M, et al. Seasonal variation in TP53 R249S-mutated serum DNA with aflatoxin exposure and hepatitis B virus infection. Environ Health Perspect. 2011, Nov;119(11):1635-40.
25. Macé K, Aguilar F, Wang JS, Vautravers P, Gómez-Lechón M, Gonzalez FJ, et al. Aflatoxin B1-induced DNA adduct formation and p53 mutations in CYP450-expressing human liver cell lines. Carcinogenesis. 1997, Jul;18(7):1291-7.
26. Aguilar F, Hussain SP, and Cerutti P. Aflatoxin B1 induces the transversion of G-->T in codon 249 of the p53 tumor suppressor gene in human hepatocytes. Proc Natl Acad Sci U S A. 1993, Sep 15;90(18):8586-90.
27. Preston RJ, Williams GM. (2005). DNA-reactive carcinogens: mode of action and human cancer hazard. Crit Rev Toxicol, 35, 673–83
28. Pottenger, L.H., Andrews LS, Bachman AN, Boogaard PJ, Cadet J, Embry MR, Farmer PB, Himmelstein MW, Jarabek AM, Martin EA, Mauthe RJ, Persaud R, Preston RJ, Schoeny R, Skare J, Swenberg JA, Williams GM, Zeiger E, Zhang F, Kim JH. (2014). An organizational approach for the assessment of DNA adduct data in risk assessment: case studies for aflatoxin B1, tamoxifen and vinyl chloride. Crit. Rev. Toxicol. 44(4):348-391.
29. Puisieux A, Lim S, Groopman J, Ozturk M. (1991). Selective targeting of p53 gene mutational hotspots in human cancers by etiologically defined carcinogens. Cancer Res. 51(22):6185-6189.